One subsystem of iMM1415, a genome-scale metabolic model of Mus musculus: 9 reactions and 5 genes.

- GTP C10H12N5O14P3 + H2O => 2-Amino-4-hydroxy-6-(erythro-1,2,3-trihydroxypropyl)dihydropteridine triphosphate + Formate + H+ in the cytosol. GTP cyclohydrolase I (EC 3.5.4.16), encoded by Gch1.
- 2-Amino-4-hydroxy-6-(erythro-1,2,3-trihydroxypropyl)dihydropteridine triphosphate => 6-Pyruvoyl-5,6,7,8-tetrahydropterin + Inorganic triphosphate in the cytosol. 6-pyruvoyltetrahydropterin synthase (EC 4.2.3.12), encoded by Pts.
- 6-Pyruvoyl-5,6,7,8-tetrahydropterin + 2 H+ + 2 NADPH => 2 NADP+ + Tetrahydrobiopterin in the cytosol. Sepiapterin reductase (EC 1.1.1.153), encoded by Spr.
- GTP C10H12N5O14P3 + H2O => 2-Amino-4-hydroxy-6-(erythro-1,2,3-trihydroxypropyl)dihydropteridine triphosphate + Formate + H+ in the nucleus. GTP cyclohydrolase I, nuclear (EC 3.5.4.16), encoded by Gch1.
- 2-Amino-4-hydroxy-6-(erythro-1,2,3-trihydroxypropyl)dihydropteridine triphosphate => 6-Pyruvoyl-5,6,7,8-tetrahydropterin + Inorganic triphosphate in the nucleus. 6-pyruvoyltetrahydropterin synthase, nuclear (EC 4.2.3.12), encoded by Pts.
- 6-Pyruvoyl-5,6,7,8-tetrahydropterin + 2 H+ + 2 NADPH => 2 NADP+ + Tetrahydrobiopterin in the nucleus. Sepiapterin reductase, nuclear (EC 1.1.1.153), encoded by Spr.
- Tetrahydrobiopterin-4a-carbinolamine => 6,7-Dihydrobiopterin + H2O in the cytosol. Tetrahydrobiopterin-4a-carbinolamine dehydratase, encoded by Pcbd1 or Pcbd1.
- 6,7-Dihydrobiopterin + H+ + NADH => NAD+ + Tetrahydrobiopterin in the cytosol. 6,7-dihydropteridine reductase (EC 1.5.1.34), encoded by Qdpr.
- 5-Methyltetrahydrofolate + 6,7-Dihydrobiopterin => H+ + 5,10-Methylenetetrahydrofolate + Tetrahydrobiopterin in the cytosol. 6,7-dihydropteridine reduction, no gene assigned.

Subsystem: Tetrahydrobiopterin